# ybxI

Organism: Bacillus subtilis 168
Source: DBTBS 4.1

Genes
Genes Synonyms Direction Genome position Function COG ID
ybxI ybdS - 228549..229352 COG2602V

Operon evidence: Northern blotting (0.8 kb transcript); upstream and downstream genes are on the opposite strand
Reference: BSORF

Promoters

No Data

Terminator

Terminator sequence Absolute position Position from stop codon Free energy [kcal/mol] Downstream of
GATCCTGTTCATTCTGGGCATACTTAATTTCTTTTTCT
     >>>>>>   <<<<<<
228248..228262
287..301
-5.5
ybxI
